Possible Homo sapiens genes, matched automatically to the figure's text: NOTCH2, NOTCH1, NOTCH4, NT5C1A, NOTCH3

Caption: Pathway analysis of 43 genes differentially expressed in HFBUTTER (HFB) vs. CTL groups. The major networks involved are estradiol, progesterone, ERK/MAPK, NFk-B, VEGF, and ubiquitin (Ub) C signaling. Ingenuity pathway analysis shows the most significant gene networks of the HFB group. A, estradiol and progesterone network: 11 genes were mapped principally to this network as distinct node. B, ERK, NFk-B, and VEGF network: 16 genes were mapped to these networks as a distinct node. C, Ub network: 13 genes were mapped to a network with Ub as a central node. The intensity of the node color indicates the degree of up- or downregulation. Genes in uncolored nodes were not identified as differentially expressed in our array experiments and were incorporated into individual networks on the basis of the IPA knowledge database, indicating a relevance to this network.
Paper: In utero exposure of rats to high-fat diets perturbs gene-expression profiles and cancer susceptibility of prepubertal mammary glands. Vinothini Govindarajah, et al. J Nutr Biochem. ;29:73-82. PMC4761409, F2
Pathway figure: Pathway analysis of 43 genes differentially expressed in HFBUTTER (HFB) vs
